Organism: Staphylococcus aureus (strain MW2)

Sub-pathway: 2-oxobutanoate from L-threonine
Step 1 of 1: L-threonine dehydratase biosynthetic IlvA, gene ilvA (MW1985), UniProt Q8NVI8, EC 4.3.1.19
  L-threonine = 2-oxobutanoate + NH4(+) [RHEA:22108]
  Cofactors: pyridoxal 5'-phosphate

Sub-pathway: L-isoleucine from 2-oxobutanoate
Step 2 of 4: Ketol-acid reductoisomerase (NADP(+)), gene ilvC (MW1980), UniProt P65153, EC 1.1.1.86
  (2R)-2,3-dihydroxy-3-methylbutanoate + NADP(+) = (2S)-2-acetolactate + NADPH + H(+) [RHEA:22068]
  (2R,3R)-2,3-dihydroxy-3-methylpentanoate + NADP(+) = (S)-2-ethyl-2-hydroxy-3-oxobutanoate + NADPH + H(+) [RHEA:13493]
  Cofactors: Mg(2+)
  Evidence for the pathway: by sequence model
Step 3 of 4: Dihydroxy-acid dehydratase, gene ilvD (MW1977), UniProt P65158, EC 4.2.1.9
  (2R)-2,3-dihydroxy-3-methylbutanoate => 3-methyl-2-oxobutanoate + H2O [RHEA:24809]
  (2R,3R)-2,3-dihydroxy-3-methylpentanoate => (S)-3-methyl-2-oxopentanoate + H2O [RHEA:27694]
  Cofactors: [2Fe-2S] cluster, Mg(2+)
  Evidence for the pathway: by sequence model
Step 4 of 4: Probable branched-chain-amino-acid aminotransferase, gene ilvE (MW0509), UniProt P63513, EC 2.6.1.42
  L-leucine + 2-oxoglutarate = 4-methyl-2-oxopentanoate + L-glutamate [RHEA:18321]
  L-isoleucine + 2-oxoglutarate = (S)-3-methyl-2-oxopentanoate + L-glutamate [RHEA:24801]
  L-valine + 2-oxoglutarate = 3-methyl-2-oxobutanoate + L-glutamate [RHEA:24813]
  Cofactors: pyridoxal 5'-phosphate

Pathway: L-isoleucine biosynthesis (amino-acid biosynthesis) in Staphylococcus aureus (strain MW2).
